byssochlamic acid and agnestadrides biosynthetic gene cluster (FunBGCs FBGC00106)

Organism: Paecilomyces fulvus IMI 40021
Core enzymes: HR-PKS

Genes, in cluster order
- bfL10 (ANF07278.1): ketosteroid isomerase-like protein BfL10
- bfL9 (ANF07279.1): phosphatidylethanolamine-binding protein-like protein BfL9
- bfL8 (ANF07280.1): putative regulatory protein BfL8
- bfL7 (ANF07281.1): transcription factor BfL7
- bfL6 (ANF07282.1): ketosteroid isomerase-like protein BfL6
- bfL5 (ANF07283.1): phosphatidylethanolamine-binding protein-like protein BfL5
- bfL4 (ANF07284.1): major facilitator superfamily transporter BfL4
- bfL3 (ANF07285.1): 2-methylcitrate dehydratase BfL3
- bfL2 (ANF07286.1): citrate synthase-like protein BfL2
- bfL1 (ANF07287.1): alpha/beta hydrolase BfL1
- bfpks1 (ANF07288.1): polyketide synthase BfPKS1

References: PMID 27099957, doi:10.1002/anie.201511882